2-deoxy-D-ribose 1-phosphate degradation in Escherichia coli (strain 55989 / EAEC)

Class: Carbohydrate degradation

Sub-pathway: D-glyceraldehyde 3-phosphate and acetaldehyde from 2-deoxy-alpha-D-ribose 1-phosphate
Step 1 of 2: Phosphopentomutase, gene deoB (EC55989_5045), UniProt B7LEM9, EC 5.4.2.7
  2-deoxy-alpha-D-ribose 1-phosphate = 2-deoxy-D-ribose 5-phosphate [RHEA:27658]
  alpha-D-ribose 1-phosphate = D-ribose 5-phosphate [RHEA:18793]
  Cofactors: Mn(2+)
  Location: Cytoplasm
  Function: Isomerase that catalyzes the conversion of deoxy-ribose 1-phosphate (dRib-1-P) and ribose 1-phosphate (Rib-1-P) to deoxy-ribose 5-phosphate (dRib-5-P) and ribose 5-phosphate (Rib-5-P), respectively.
  Evidence for the pathway: by sequence model
Step 2 of 2: Deoxyribose-phosphate aldolase, gene deoC (EC55989_5043), UniProt B7LEM7, EC 4.1.2.4
  2-deoxy-D-ribose 5-phosphate = D-glyceraldehyde 3-phosphate + acetaldehyde [RHEA:12821]
  Location: Cytoplasm
  Evidence for the pathway: by sequence model
